Text mining of the figure suggests these Homo sapiens genes: SMO, SUFU, TNF, EGF, MTOR, LPA, MST1, LATS1, CAT, HEY1, CCND1, HHIP, CCNE1

Caption: Molecular targets for therapy in the HH pathway web of collaboration. The HH pathway interacts with various other signaling networks that synergistically contribute to tumor development. PTCH is a 12-pass transmembrane receptor that generally represses SMO. HH binding to PTCH or inactivating PTCH mutations suppress this repressive response and allow for the translocation of SMO to the primary cilium to induce GLI transcription. The mTOR pathway helps release GLI from SUFU through S6K1 mediated GLI phosphorylation. The IGF/ PI3K/AKT and EGFR/MEK/ERK pathways modulate PKA-dependent phosphorylation of GLI. In the hippo pathway, MST1/2 kinases and SAV1 form a complex to phosphorylate and activate LATS1/2 and MOB1. In turn, LATS1/2 dephosphorylates YAP/TAZ, allowing the complex to translocate the nucleus and to interact with TEAD1-4 to induce the expression of genes that promote tumor progression. The aggrandizing effect of these various pathways results in BCC development, progression, and tumor resistance. Inhibiting various players within this crosstalk may lead to effective and resistance-proof treatment modalities. SMO antagonists, crosstalk pathway inhibitors, GLI antagonists, HDAC inhibitors, bromodomain inhibitors, and verteporfin target these various pathways to curb tumor development
Paper: Basal cell carcinoma pathogenesis and therapy involving hedgehog signaling and beyond. Anshika Bakshi, et al. Mol Carcinog. ;56(12):2543-2557. PMC5962346, FIGURE 1
Pathway figure: Molecular targets for therapy in the HH pathway web of collaboration
